MNXR201742: reaction in the MetaNetX namespace

Reaction: glutarate [side 1] + prostaglandin F2alpha [side 2] = glutarate [side 2] + prostaglandin F2alpha [side 1]
Mass and charge balanced. Transport between compartments.

The same reaction in each source database:
- Rhea 72503: prostaglandin F2alpha(out) + glutarate(in) = prostaglandin F2alpha(in) + glutarate(out)
